Organism: Drosophila melanogaster

Ligands in cell-cell communication lists:
1. ETH: listed by FlyPhoneDB, FlyPhoneDB2; other; high rank; annotation

Receptor: ETHR